A mathematical model (Homo sapiens)

Compartments: COMpartment (size 1)

Species
- x1: initial 110.42
- x2: initial 112.76
- x3: initial 104.588
- G: initial 12342.6; CHEBI:17234
- Ii: initial 243.287; UniProt P01308 INS
- Ip: initial 93.3644; UniProt P01308 INS

Rules and equations
- f1_G = Rm / (1 + exp((C1 - G / Vg) / a1))
- Ip_conc = Ip / Vp
- Ii_conc = Ii / Vi
- G_conc = G / (Vg * 10)
- f2_G = Ub * (1 - exp((-G) / (C2 * Vg)))
- f3_G = G / (C3 * Vg)
- f4_Ii = U0 + (Um - U0) / (1 + exp((-beta) * ln(Ii / C4 * (1 / Vi + 1 / (E * ti)))))
- f5_x3 = Rg / (1 + exp(alpha * (x3 * 1 / Vp - C5)))
- d(Ip)/dt = f1_G - (E * (Ip / Vp - Ii / Vi) + Ip / tp)
- d(Ii)/dt = E * (Ip / Vp - Ii / Vi) - Ii / ti
- d(G)/dt = Gin + f5_x3 + -(f2_G + f3_G * f4_Ii)
- d(x3)/dt = 3 / td * (x2 - x3)
- d(x1)/dt = 3 / td * (Ip / 1 - x1)
- d(x2)/dt = 3 / td * (x1 - x2)

Parameters
Vp = 3; Vi = 11; Vg = 10; E = 0.2; tp = 6; td = 36; Rm = 210; C1 = 2000; a1 = 300; ti = 100; Gin = 216; C2 = 144
C3 = 1000; C4 = 80; C5 = 26; U0 = 40; Um = 940; Ub = 72; beta = 1.77; Rg = 180; alpha = 0.29

This is Tolic2000_InsulinGlucoseFeedback (BioModels BIOMD0000000372).

Organism: Homo sapiens
Publication: PMID 11082306
Annotated as: GO:0061178

This a model from the article:
Modeling the insulin-glucose feedback system: the significance of pulsatile insulin secretion.
Tolic IM, Mosekilde E, Sturis J. J Theor Biol2000 Dec 7;207(3):361-75 11082306,
Abstract:
A mathematical model of the insulin-glucose feedback regulation in man is used to examine the effects of an oscillatory supply of insulin compared to a constant supply at the same average rate. We show that interactions between the oscillatory insulin supply and the receptor dynamics can be of minute significance only. It is possible, however, to interpret seemingly conflicting results of clinical studies in terms of their different experimental conditions with respect to the hepatic glucose release. If this release is operating near an upper limit, an oscillatory insulin supply will be more efficient in lowering the blood glucose level than a constant supply. If the insulin level is high enough for the hepatic release of glucose to nearly vanish, the opposite effect is observed. For insulin concentrations close to the point of inflection of the insulin-glucose dose-response curve an oscillatory and a constant insulin infusion produce similar effects. Copyright 2000 Academic Press.
This model was taken from the CellML repository and automatically converted to SBML.
The original model was:
Tolic IM, Mosekilde E, Sturis J. (2000) - version=1.0